Tfb1m (MGI:MGI:2146851)
Organism: Mus musculus
Type: Gene Ontology causal activity model

Other statements:
- Tfb1m (located in mitochondrion) [high throughput direct assay: PMID 18614015]